Reaction: phenylacetyl-CoA (MNXM1104563) + ADP (MNXM40333) + phosphate (MNXM9) = ATP (MNXM3) + CoA (MNXM727276) + 2-phenylacetate (MNXM737265)
Mass and charge balanced.

The same reaction in each source database:
- SABIO-RK: ADP + Phosphate + Phenylacetyl-CoA = ATP + Coenzyme A + Phenylacetic acid

Names: acetate--CoA ligase (ADP-forming)
EC numbers: 6.2.1.13 (acetate--CoA ligase (ADP-forming))
Source identifiers: SABIO-RK 14347
MetaNetX MNXR172234
